# immune costimulatory protein B7-H4
KEGG ortholog K06747
Symbol: B7H4, VTCN1

Pathways:
* Cell adhesion molecules (map04514)

Genes in model organisms:
* Homo sapiens (human): VTCN1
* Mus musculus (house mouse): Vtcn1
* Rattus norvegicus (rat): Vtcn1
* Danio rerio (zebrafish): vtcn1

References:
* Zang X et al. B7x: a widely expressed B7 family member that inhibits T cell activation. Proc Natl Acad Sci U S A 100:10388-92 (2003) doi:10.1073/pnas.1434299100
